STK17A: pathway-derived functional interactions
Reactome functional interaction network. Organism: Homo sapiens.

- STK17A is acted on by [expression control] RAD21.